# Pyridoxamine phosphate (JAN)
KEGG drug D00082
Also called: Pyridoxamine phosphate dihydrate

## Properties
Formula: C8H13N2O5P. 2H2O
Exact mass: 284.0773
Mol weight: 284.20

## Efficacy
Supplement (vitamin B6)

## Comment
Coenzyme form of vitamin B6

## Cross-references
PubChem: 7847150
LigandBox: D00082
